Mutation-inactivated PRLR to PRL-JAK-STAT signaling pathway
KEGG network element N00921, Homo sapiens
Type: Variant

Definition
PRL // PRLR* // JAK2 -> STAT5

Steps
1) PRL has lost its interaction with PRLR*.
2) PRLR* has lost its interaction with JAK2.
3) JAK2 activates STAT5 (STAT5A, STAT5B).

Variants
* 5618v1  PRLR mutation

Genes
* PRL; prolactin (GeneID 5617)
* PRLR; prolactin receptor (GeneID 5618)
* JAK2; Janus kinase 2 (GeneID 3717)
* STAT5A; signal transducer and activator of transcription 5A (GeneID 6776)
* STAT5B; signal transducer and activator of transcription 5B (GeneID 6777)

Network maps
* PRL signaling (nt06325)

Pathways
* Prolactin signaling pathway (hsa04917)

Diseases
* Hyperprolactinemia (H01388)

References
* Newey PJ et al. Mutant prolactin receptor and familial hyperprolactinemia. N Engl J Med 369:2012-20 (2013) doi:10.1056/NEJMoa1307557
* Schuff KG et al. Lack of prolactin receptor signaling in mice results in lactotroph proliferation and prolactinomas by dopamine-dependent and -independent mechanisms. J Clin Invest 110:973-81 (2002) doi:10.1172/JCI15912
